Compound: Cathenamine
KEGG compound C11680

[Properties]
- Formula: C21H22N2O3
- Exact mass: 350.1630
- Mol weight: 350.41

[Reactions]
- 4,21-Dehydrogeissoschizine <=> Cathenamine (R05846)
- Cathenamine + NADPH + H+ <=> Ajmalicine + NADP+ (R05847)
- Cathenamine + NADPH + H+ <=> Tetrahydroalstonine + NADP+ (R05848)

[Pathways]
- Indole alkaloid biosynthesis (map00901)
- Biosynthesis of alkaloids derived from shikimate pathway (map01063)
- Metabolic pathways (map01100)
- Biosynthesis of secondary metabolites (map01110)

[Classification]
- Phytochemical compounds > Alkaloids > Alkaloids derived from tryptophan and anthranilic acid > Indole alkaloids

[Cross-references]
- CAS: 63661-74-5
- PubChem: 13845
- NIKKAJI: J18.738K
